C4 dicarboxylate / C4 monocarboxylate transporter DauA (Putative sulfate transporter ychM, ychM, UniProt P0AFR2)

Organism: Escherichia coli K-12

Transport
Fumaric acid: Periplasmic Space => Cytosol; transporter in Inner Membrane
L-Aspartic acid: Periplasmic Space => Cytosol; transporter in Inner Membrane

Function
Involved in secondary active sulfate transmembrane transporter activity. Possible sulfate transporter.